dfd (ZFIN:ZDB-GENE-070117-2017)
Organism: Danio rerio
Type: Gene Ontology causal activity model

Annotated activities:
- ZDB-GENE-070117-2017 acts causally upstream of or within developmental pigmentation [mutant phenotype: PMID 9007256]